Curated lipid reactions of one Claviceps purpurea enzyme (SwissLipids):

1. 1 hydrogen donor + 1 O2 + 1 (9Z)-octadecenoate => 1 A + 1 (12R)-hydroxy-(9Z)-octadecenoate + 1 H2O (RHEA:55957)

The entry described above is CpFAH (Oleate hydroxylase FAH12, A0A1L7NQ89), Claviceps purpurea.